Helper T cell differentiation and HBP
O-GlcNAcylation in immunity and inflammation: An intricate system (Review). Yu Li, et al. Int J Mol Med. 2019 Aug;44(2):363-374. PMC6605495, F2

Connection between helper T cell differentiation and HBP. After T cell antigen receptor engagement, naïve CD4+ T cells differentiate into effector T cells including Th1, Th2 and Th17 cells, as well as iTreg. Effector T cells utilize glucose through glycolysis and amino acids through glutaminolysis to meet their energy need for differentiation, whereas regulatory T cells use energy from fatty acid oxidation. Finally, HBP integrates glucose, amino acid and fatty acid metabolism to generate UDP-GlcNAc for O-GlcNAc modification. CD, cluster of differentiation; HBP, hexosamine biosynthetic pathway; iTregs, inducible regulatory T cells; MHC, major histo-compatibility complex; TCR, T cell receptor; IL, interleukin; UDP-GlcNAc, uridine diphosphate N-acetylglucosamine; APC, antigen presenting cell.

Candidate Homo sapiens genes, from OCR of the figure and alias matching: APC, CD4, FOXP3, STAT1, STAT6, GATA3, STAT3
